RHEA:83315: D-glycero-beta-D-manno-heptose 1-phosphate + CTP + H(+) = CDP-D-glycero-beta-D-manno-heptose + diphosphate

Left side:
- D-glycero-beta-D-manno-heptose 1-phosphate [D-glycero-β-D-manno-heptose 1-phosphate(2−)]: CHEBI:61593; formula C7H13O10P, charge -2; SMILES O=P([O-])([O-])O[C@@H]1O[C@H]([C@H](O)CO)[C@@H](O)[C@H](O)[C@@H]1O
- CTP [CTP(4−)]: CHEBI:37563; formula C9H12N3O14P3, charge -4; SMILES Nc1ccn([C@@H]2O[C@H](COP(=O)([O-])OP(=O)([O-])OP(=O)([O-])[O-])[C@@H](O)[C@H]2O)c(=O)n1
- H(+) [hydron]: CHEBI:15378; formula H, charge 1; SMILES [H+]
Right side:
- CDP-D-glycero-beta-D-manno-heptose [CDP-D-glycero-β-D-manno-heptose(2−)]: CHEBI:232883; formula C16H25N3O17P2, charge -2; SMILES Nc1ccn([C@@H]2O[C@H](COP(=O)([O-])OP(=O)([O-])O[C@@H]3O[C@H]([C@H](O)CO)[C@@H](O)[C@H](O)[C@@H]3O)[C@@H](O)[C@H]2O)c(=O)n1
- diphosphate [diphosphate(3−)]: CHEBI:33019; formula HO7P2, charge -3; SMILES O=P([O-])([O-])OP(=O)([O-])O
Reaction SMILES (left to right): [H][C@]1([C@H](O)CO)O[C@@H](OP(=O)([O-])[O-])[C@@H](O)[C@@H](O)[C@@H]1O.NC1=NC(=O)N([C@@H]2O[C@H](COP(=O)([O-])OP(=O)([O-])OP(=O)([O-])[O-])[C@@H](O)[C@H]2O)C=C1.[H+]>>[H][C@]1([C@H](O)CO)O[C@@H](OP(=O)([O-])OP(=O)([O-])OC[C@H]2O[C@@H](N3C=CC(N)=NC3=O)[C@H](O)[C@@H]2O)[C@@H](O)[C@@H](O)[C@@H]1O.O=P([O-])([O-])OP(=O)([O-])O
Status: approved, chemically balanced.

Literature: PMID:39116220
